1,1-bis(3'-indolyl)-1-(p-anisyl)methane
Mus musculus, Comparative Toxicogenomics Database, MeSH C545255

Interactions in context:
- 1,1-bis(3'-indolyl)-1-(p-anisyl)methane inhibits the reaction [[1-Methyl-4-phenyl-1,2,3,6-tetrahydropyridine co-treated with Probenecid] results in increased expression of IL1A mRNA] (PMID 25406165)
- 1,1-bis(3'-indolyl)-1-(p-anisyl)methane inhibits the reaction [[1-Methyl-4-phenyl-1,2,3,6-tetrahydropyridine co-treated with Probenecid] results in decreased expression of SLC6A3 protein] (PMID 25406165)
- 1,1-bis(3'-indolyl)-1-(p-anisyl)methane inhibits the reaction [[1-Methyl-4-phenyl-1,2,3,6-tetrahydropyridine co-treated with Probenecid] results in decreased expression of TH protein] (PMID 25406165)

Effects on cell and tissue processes:
- 1,1-bis(3'-indolyl)-1-(p-anisyl)methane inhibits the reaction [[1-Methyl-4-phenyl-1,2,3,6-tetrahydropyridine co-treated with Probenecid] results in decreased locomotory behavior] (PMID 25406165)
- 1,1-bis(3'-indolyl)-1-(p-anisyl)methane inhibits the reaction [[1-Methyl-4-phenyl-1,2,3,6-tetrahydropyridine co-treated with Probenecid] results in increased positive regulation of I-kappaB kinase/NF-kappaB signaling], in Substantia Nigra, Dopaminergic Neurons (PMID 25406165)
- 1,1-bis(3'-indolyl)-1-(p-anisyl)methane inhibits the reaction [[1-Methyl-4-phenyl-1,2,3,6-tetrahydropyridine co-treated with Probenecid] results in increased positive regulation of neuron apoptotic process], in Substantia Nigra, Dopaminergic Neurons (PMID 25406165)
